OSER1 (Homo sapiens): relations recorded in Comparative Toxicogenomics Database
Pathway Commons computed the links between genes from records about chemicals. Many just mean that two genes share a chemical or a treatment in the cited papers.

OSER1 has its expression controlled by INS [PMID 28628672].
OSER1 is affected by (-)-epigallocatechin 3-gallate [PMID 22079256]; 17beta-estradiol [PMID 31614463]; 3-isobutyl-1-methyl-7H-xanthine [PMID 28628672]; Copper [PMID 20971185]; Delta(9)-tetrahydrocannabinol [PMID 18454173]; Enterolactone [PMID 19167446]; Lactic Acid [PMID 30851411]; Licochalcone B [PMID 33647349]; N(alpha)-methyl-L-tryptophan [PMID 31054353]; N-acetyl-L-cysteine [PMID 18723479]; Silver [PMID 26014281]; Zinc deficiency [PMID 18593933]; acrylamide [PMID 32763439]; benzo[a]pyrene [PMID 20064835, 27901495]; benzo[a]pyrene diol epoxide I [PMID 19150397]; bisphenol A [PMID 30903817]; bisphenol F [PMID 28628672]; butanal [PMID 26079696]; caffeine [PMID 35688186]; celastrol [PMID 17010675]; chloropicrin [PMID 26352163]; cisplatin [PMID 27594783]; cobalt dichloride [PMID 19320972, 19376846, 24386269, 24612858]; copper(II) sulfate [PMID 19549813]; coumestrol [PMID 19167446].
OSER1 is affected by crocidolite asbestos [PMID 18687144]; cyclosporin A [PMID 20106945, 25562108, 27989131]; deoxynivalenol [PMID 31863870, 35307453]; dexamethasone [PMID 28628672]; dicrotophos [PMID 28302478]; diuron [PMID 35967413]; doxorubicin [PMID 29803840]; elesclomol [PMID 18723479]; ethyl methanesulfonate [PMID 23649840]; formaldehyde [PMID 23649840]; gedunin [PMID 17010675]; indometacin [PMID 28628672]; leflunomide [PMID 28988120]; menadione [PMID 20044591]; methyl methanesulfonate [PMID 23649840, 26011545]; methylmercury chloride [PMID 28001369]; paracetamol [PMID 21420995, 33387578]; potassium chromate [PMID 22079256]; sodium arsenite [PMID 34032870]; tert-butyl hydroperoxide [PMID 15336504]; urethane [PMID 28818685]; valproic acid [PMID 29154799].